# Camellia nitidissima triterpenoid biosynthesis 1653524811 (PW126956)

Organism: Camellia nitidissima
Category: Metabolic

## Description
Camellia nitidissima is common traditional ethnic medicine in Guangxi, which takes effect by clearing away heat and toxic materials and diuretic detumescence.

## Compounds and other labels in the diagram
(S)-2,3-Epoxysqualene; [Oxidized NADPH---hemoprotein reductase]; [Reduced NADPH---hemoprotein reductase]; FAD; Farnesyl pyrophosphate; Hydrogen Ion; Lupeol; Magnesium; NADP; NADPH; Oxygen; Presqualene diphosphate; Pyrophosphate; Squalene; Water; α-Amyrin; β-Amyrin